Biotin biosynthesis in Salmonella gallinarum (strain 287/91 / NCTC 13346)

Class: Cofactor biosynthesis

Member: 8-amino-7-oxononanoate synthase, gene bioF (SG0773), UniProt B5R762, EC 2.3.1.47
  6-carboxyhexanoyl-[ACP] + L-alanine + H(+) = (8S)-8-amino-7-oxononanoate + holo-[ACP] + CO2 [RHEA:42288]
  Cofactors: pyridoxal 5'-phosphate
  Evidence for the pathway: by sequence model
Member: Pimeloyl-[acyl-carrier protein] methyl ester esterase, gene bioH (SG3929), UniProt B5R7K5, EC 3.1.1.85
  6-carboxyhexanoyl-[ACP] methyl ester + H2O = 6-carboxyhexanoyl-[ACP] + methanol + H(+) [RHEA:42700]
  Location: Cytoplasm
  Function: The physiological role of BioH is to remove the methyl group introduced by BioC when the pimeloyl moiety is complete. It allows to synthesize pimeloyl-ACP via the fatty acid synthetic pathway through the hydrolysis of the ester bonds of pimeloyl-ACP esters.
  Evidence for the pathway: by sequence model

Sub-pathway: biotin from 7,8-diaminononanoate
Step 2 of 2: Biotin synthase, gene bioB (SG0772), UniProt B5R761, EC 2.8.1.6
  (4R,5S)-dethiobiotin + (sulfur carrier)-SH + 2 reduced [2Fe-2S]-[ferredoxin] + 2 S-adenosyl-L-methionine = (sulfur carrier)-H + biotin + 2 5'-deoxyadenosine + 2 L-methionine + 2 oxidized [2Fe-2S]-[ferredoxin] [RHEA:22060]
  Cofactors: [4Fe-4S] cluster, [2Fe-2S] cluster
  Function: Catalyzes the conversion of dethiobiotin (DTB) to biotin by the insertion of a sulfur atom into dethiobiotin via a radical-based mechanism.
  Evidence for the pathway: by sequence model
